Metabolism of sulforaphane involving (A) hydrolysis of glucosinolate to its isothiocyanate via myrosinase enzyme activity and (B) metabolism of SFN via the mercapturic acid pathway
Multi-targeted prevention of cancer by sulforaphane. John D. Clarke, et al. Cancer Lett. ;269(2):291-304. PMC2579766, Figure 3

Metabolism of sulforaphane involving (A) hydrolysis of glucosinolate to its isothiocyanate via myrosinase enzyme activity and (B) metabolism of SFN via the mercapturic acid pathway. GST=Glutathione-S-Transferase; GTP= γ-Glutamyltranspeptidase; CGase=Cysteinylglycinase; HAT=; Histone acetyltransferase
